Causal activity model. Organism: Mus musculus.

1. activity of Ms4a6d [mutant phenotype: PMID 37429063]
   is causally upstream of or within inflammatory response [mutant phenotype: PMID 37429063]
2. activity of Ms4a6d [mutant phenotype: PMID 37429063]
   is causally upstream of or within response to lipopolysaccharide [mutant phenotype: PMID 37429063]
3. activity of Ms4a6d [mutant phenotype: PMID 37429063]
   is causally upstream of or within step 4 (signal transduction) [mutant phenotype: PMID 37429063]
4. signal transduction
   SYK-CREB signaling cascades
5. activity of Nkx2-1 [mutant phenotype: PMID 37429063]
   is causally upstream of or within step 6 (gene expression) [mutant phenotype: PMID 37429063]
6. gene expression
   input: Ms4a6d [PMID 37429063]
7. MHC class II protein complex binding, enabled by Ms4a6d [direct assay: PMID 37429063]
   happens during: inflammatory response [PMID 37429063]
8. activity of Ms4a6d [mutant phenotype: PMID 37429063]
   is causally upstream of or within gene expression [mutant phenotype: PMID 37429063]
9. activity of Ms4a6d [mutant phenotype: PMID 37429063]
   is causally upstream of or within reactive oxygen species metabolic process [mutant phenotype: PMID 37429063]
10. protein homodimerization activity, enabled by Ms4a6d [direct assay: PMID 37429063]

Gene products: Ms4a6d, Nkx2-1

Model: Ms4a6d, Nkx2-1 mouse PMID:37429063